# ZNF330
Organism: Homo sapiens
Identifier: Q9Y3S2
Protein name: Nucleolar atypical zinc finger

Regulation collected from pathway and interaction resources:
1. FOXP3 (Forkhead box protein P3) regulates transcription of ZNF330 [HTRIdb; PMID 20554955]
2. Binding partners, no direction known: RWDD4 [HINT, HuRI, IntAct; PMID 33961781, 28514442, 32296183]; ZNF408 [HPRD, HuRI, IntAct, SPIKE; PMID 15231747, 32296183, 17145710]

Intercellular roles and location: intracellular